Sphingosine 1-phosphate receptor 1 (gene S1PR1, UniProt P21453, HMDBP02679, locus 1p21); also called Endothelial differentiation G-protein coupled receptor 1, S1P receptor 1, S1P receptor Edg-1, S1P1, Sphingosine 1-phosphate receptor Edg-1

Organism: Homo sapiens
Type: enzyme
Location: Cell membrane; Multi-pass membrane protein
General function: Involved in G-protein coupled receptor protein signaling pathway
Specific function: Receptor for the lysosphingolipid sphingosine 1- phosphate (S1P). S1P is a bioactive lysophospholipid that elicits diverse physiological effect on most types of cells and tissues. This inducible epithelial cell G-protein-coupled receptor may be involved in the processes that regulate the differentiation of endothelial cells. Seems to be coupled to the G(i) subclass of heteromeric G proteins
Domains: 7tm_1 (PF00001)

Associated metabolites:
Sphingosine; Phosphate

Gene Ontology:
Component: integral to membrane; intrinsic to membrane; membrane part; cell part
Function: lysosphingolipid and lysophosphatidic acid receptor activity; g-protein coupled receptor activity; bioactive lipid receptor activity; transmembrane receptor activity; receptor activity; signal transducer activity; molecular transducer activity
Process: g-protein coupled receptor protein signaling pathway; cell surface receptor linked signaling pathway; signaling pathway; signaling

References:
PMID 14702039, PMID 15489334, PMID 16710414, PMID 2160972, PMID 9409733, PMID 10982820, PMID 8626678, PMID 9488656, PMID 10383399, PMID 11583630, PMID 11230698